Caption: Work model of NK1R regulated NE progression by PKC-AURKA/N-Myc pathway.
Paper: Neurokinin-1 receptor drives PKCɑ-AURKA/N-Myc signaling to facilitate the neuroendocrine progression of prostate cancer. Xiao-Wei Zhang, et al. Cell Death Dis. 2023 Jun;14(6):384. PMC10310825, F7
Pathway figure: Neurokinin-1 receptor drives PKCɑ-AURKA/N-Myc signaling to facilitate the neuroendocrine progression of prostate cancer
